Organism: Thermoplasma volcanium (strain ATCC 51530 / DSM 4299 / JCM 9571 / NBRC 15438 / GSS1)

Sub-pathway: 5-phospho-alpha-D-ribose 1-diphosphate from D-ribose 5-phosphate (route I)
Step 1 of 1: Ribose-phosphate pyrophosphokinase, gene prs (TV0197), UniProt Q97CA5, EC 2.7.6.1
  D-ribose 5-phosphate + ATP = 5-phospho-alpha-D-ribose 1-diphosphate + AMP + H(+) [RHEA:15609]
  Cofactors: Mg(2+)
  Location: Cytoplasm
  Evidence for the pathway: by sequence model

Pathway: 5-phospho-alpha-D-ribose 1-diphosphate biosynthesis (metabolic intermediate biosynthesis) in Thermoplasma volcanium (strain ATCC 51530 / DSM 4299 / JCM 9571 / NBRC 15438 / GSS1).
